Organism: Enterobacter sp. 638
Source: RegPrecise 3
Regulator type: Transcription factor
Regulation mode: repressor
Size: 5 genes in 3 operons
Method: comparative genomics reconstruction; positions are relative to the first gene's start codon

Regulated operons:
Operon gntT
  Sites: AGATGTTACCCGTATCATTC at -178 (score 5.9); TGACGTTACCCATAACAAAT at -37 (score 4.9)
  gntT (Ent638_3828): High-affinity H+/gluconate symporter
Operon edd-eda
  Site: TTATTTTACCGGTAACATGA at -210 (score 6.3)
  edd (Ent638_2420): 6-phosphogluconate dehydratase (EC 4.2.1.12)
  eda (Ent638_2419): 2-keto-3-deoxygluconate 6-phosphate aldolase (EC 4.1.2.14)
Operon gntK-gntU
  Sites: CAATGTTACCGATAACTGTT at -49 (score 5.8); AACTGTTACCCGTAACAATT at -36 (score 6)
  gntK (Ent638_3845): Thermoresistant gluconokinase (EC 2.7.1.12)
  gntU (Ent638_3844): Low-affinity gluconate transporter

Regulon: GntR regulon
Biological process: Gluconate utilization
Effector: Gluconate
Regulator family: LacI
Regulator locus tag: Ent638_3846
Regulog: GntR - Enterobacteriales
